Curated chemical-gene interactions, Comparative Toxicogenomics Database
Organism: Bos taurus

The compound results in increased expression of mRNA:
- CYP1A1, CYP1B1 (PMID 25251150)

The compound results in increased expression of protein:
- CYP1A1 (PMID 25251150)

Compound: Benzo(a)pyrene (MeSH D001564)
